Target: CRLF2+IL7R+TSLP
Organism: Homo sapiens
Identifier: complex of P16871_Q969D9_Q9HC73

Regulation collected from pathway and interaction resources:
- Signalling regulators without a cited paper, each acts on CRLF2+IL7R+TSLP: CRLF2, TSLP [CellPhoneDB]

Intercellular roles and location: ecm, receptor, secreted, transmembrane